iAM_Pk459: genome-scale metabolic model of Plasmodium knowlesi strain H
A model in the BiGG Models knowledgebase.

The model has 1079 reactions, 909 metabolites and 459 genes. Metabolites by compartment: cytosol 531, chloroplast 109, extracellular space 107, mitochondria 82, golgi apparatus 45, endoplasmic reticulum 26, lysosome 9.
The model file names no subsystems; reactions are grouped by the subsystem or pathway that their identifiers have in BiGG, VMH, KEGG or MetaCyc, so a group may be only a fragment of its pathway.

Subsystems (reactions, genes):
- Reactions with no subsystem: 300, 162
- Transport: 117, 33
- Transport, extracellular: 97, 23
- Extracellular exchange: 92, 0
- Cofactor and Prosthetic Group Biosynthesis: 55, 42
- Nucleotide Salvage Pathway: 54, 34
- Fatty acid biosynthesis: 31, 8
- Transport, Mitochondrial: 23, 9
- Glycolysis / Gluconeogenesis: 18, 23
- Transport, chloroplast: 17, 2
- Arginine and proline metabolism: 15, 7
- Purine and Pyrimidine Biosynthesis: 14, 14
- Tyrosine, Tryptophan, and Phenylalanine Metabolism: 10, 4
- Alternate Carbon Metabolism: 10, 8
- Glycerophospholipid metabolism: 10, 7
- Citric Acid Cycle: 9, 15
- Folate Metabolism: 9, 7
- Oxidative Phosphorylation: 9, 28
- Intracellular demand: 9, 0
- Pentose phosphate pathway: 9, 6
- Porphyrin and chlorophyll metabolism: 8, 5
- Fatty acid activation: 7, 5
- Valine, leucine, and isoleucine metabolism: 7, 6
- Intracellular source/sink: 7, 0
- Biosynthesis of steroids: 6, 5
- Glutamate metabolism: 6, 7
- Inositol phosphate metabolism: 6, 7
- Transport, mitochondria: 5, 2
- Nucleotides: 4, 6
- Anaplerotic Reactions: 4, 6
- Cell Envelope Biosynthesis: 4, 4
- Methylglyoxal Metabolism: 4, 5
- Cysteine Metabolism: 4, 4
- Methionine Metabolism: 3, 3
- Transport, Lysosomal: 3, 13
- Heme Biosynthesis: 3, 1
- Transport, Golgi Apparatus: 3, 0
- NAD Metabolism: 3, 2
- Tetrahydrobiopterin: 3, 2
- Vitamin B6 metabolism: 3, 2
- Selenoamino acid metabolism: 3, 1
- Fatty Acid Metabolism: 3, 8
- Fructose and mannose metabolism: 3, 3
- Glycine and Serine Metabolism: 3, 7
- Transport, Golgi: 2, 0
- Glycine, serine and threonine metabolism: 2, 3
- Histidine metabolism: 2, 3
- Lysine metabolism: 2, 0
- Urea cycle/amino group metabolism: 2, 2
- Alanine and Aspartate Metabolism: 2, 2
- Valine, leucine and isoleucine degradation: 2, 2
- Glutathione metabolism: 2, 6
- Aminosugar metabolism: 2, 2
- Biomass and maintenance functions: 2, 1
- Terpenoid backbone biosynthesis: 2, 1
- Fatty acid elongation: 2, 2
- Pyruvate metabolism: 2, 1
- Sphingolipid metabolism: 2, 2
- ROS Detoxification: 2, 2
- Thiamine metabolism: 2, 2
- Membrane Lipid Metabolism: 2, 3
- Aminosugars metabolism: 2, 1
- TCA cycle: 2, 1
- Transport, cytosol: 1, 0
- Amino acid metabolism: Cysteine and Methionine metabolism: 1, 2
- Fatty Acid Degradation: 1, 5
- Butanoate metabolism: 1, 0
- Ubiquinone and other terpenoid-quinone biosynthesis: 1, 1
- Teichoic acid biosynthesis: 1, 1
- Transport, Endoplasmic Reticular: 1, 0
- Amino acid metabolism: Proline and Arginine metabolism: 1, 1
- Glycolysis/Gluconeogenesis/Entner-Doudoroff pathway: 1, 1
- Transport, fatty acids: 1, 0
- Biotin metabolism: 1, 2
- Propanoate metabolism: 1, 1
- Protein synthesis: 1, 0
- Murein Recycling: 1, 0
- Cholesterol metabolism: 1, 1
- N-Glycan biosynthesis: 1, 1
- Glutamate metabolism;Nitrogen metabolism;Arginine and proline metabolism: 1, 2
- Threonine and Lysine Metabolism: 1, 2
- Biosynthesis of steroids: Terpenoid backbone synthesis: 1, 1
- PHB byosynthesis: 1, 1
- TCA cycle;Oxidative phosphorylation: 1, 3
- Cofactor and Prosthetic Group Metabolism: 1, 5
- Transport of unknown mechanism: 1, 0
- Glycolysis / Gluconeogenesis;Carbon fixation: 1, 2
- Tryptophan metabolism: 1, 1
- Fatty acid synthesis: 1, 5
- Amino acid metabolism: Lysine degradation: 1, 1
- Riboflavin metabolism: 1, 2

Biomass reaction Biomass: 0.0001 Pentaglutamyl folate (THF) [cytosol] + 0.209 L-Alanine [cytosol] + 0.194 L-Arginine [cytosol] + 0.287 L-Asparagine [cytosol] + 0.217 L-Aspartate [cytosol] + 32.369 ATP [cytosol] + 0.01 Cardiolipin(plasmodium) [mitochondria] + 0.0001 Coenzyme A [cytosol] + 0.071 CTP [cytosol] + 0.073 L-Cysteine [cytosol] + 0.015 DATP [cytosol] + 0.011 DCTP [cytosol] + 0.011 DGTP [cytosol] + 0.015 DTTP [cytosol] + 0.0001 Flavin adenine dinucleotide oxidized [cytosol] + 0.0001 GDP-L-fucose [cytosol] + 0.0001 GDP-D-mannose [cytosol] + 0.13 L-Glutamine [cytosol] + 0.306 L-Glutamate [cytosol] + 0.262 Glycine [cytosol] + 0.0001 Reduced glutathione [cytosol] + 0.085 GTP [cytosol] + 32.369 H2O [cytosol] + 0.108 L-Histidine [cytosol] + 0.222 L-Isoleucine [cytosol] + 0.326 L-Leucine [cytosol] + 0.0001 Lipoate (protein bound) [mitochondria] + 0.358 L-Lysine [cytosol] + 0.133 Mannosyl,phosphoethanolaminyl,trimannosyl-glucosaminyl-acylphosphatidyl inositol(plasmodium,C18:0,C18:1,C16:0) [endoplasmic reticulum] + 0.08 L-Methionine [cytosol] + 0.0001 Nicotinamide adenine dinucleotide [cytosol] + 0.0001 Nicotinamide adenine dinucleotide phosphate [cytosol] + 0.000572 Phosphatidyl inositol(plasmodium,C16:0,C16:0) [cytosol] + 0.000572 Phosphatidyl inositol(plasmodium,C16:0,C18:0) [cytosol] + 0.000572 Phosphatidyl inositol(plasmodium,C16:0,C18:1) [cytosol] + 0.000772 Phosphatidyl inositol(plasmodium,C18:0,C18:0) [cytosol] + 0.000772 Phosphatidyl inositol(plasmodium,C18:0,C18:1) [cytosol] + 0.001741 Phosphatidyl inositol(plasmodium,C18:1,C18:1) [cytosol] + 0.010863 Phosphatidyl choline(plasmodium,C16:0,C16:0) [cytosol] + 0.010863 Phosphatidyl choline(plasmodium,C16:0,C18:0) [cytosol] + 0.010863 Phosphatidyl choline(plasmodium,C16:0,C18:1) [cytosol] + 0.010863 Phosphatidyl choline(plasmodium,C16:0,C18:2) [cytosol] + 0.010863 Phosphatidyl choline(plasmodium,C16:0,C20:4) [cytosol] + 0.017954 Phosphatidyl choline(plasmodium,C18:1,C18:1) [cytosol] + 0.017954 Phosphatidyl choline(plasmodium,C18:1,C18:2) [cytosol] + 0.015775 Phosphatidyl choline(plasmodium,C18:2,C18:2) [cytosol] + 0.006724 Phosphatidyl ethanolamine(plasmodium,C16:0,C16:0) [cytosol] + 0.006724 Phosphatidyl ethanolamine(plasmodium,C16:0,C18:1) [cytosol] + 0.006724 Phosphatidyl ethanolamine(plasmodium,C16:0,C18:2) [cytosol] + 0.007206 Phosphatidyl ethanolamine(plasmodium,C18:1,C18:1) [cytosol] + 0.007206 Phosphatidyl ethanolamine(plasmodium,C18:1,C18:2) [cytosol] + 0.008869 Phosphatidyl ethanolamine(plasmodium,C18:2,C18:2) [cytosol] + 0.006549 Phosphatidyl ethanolamine(plasmodium,C20:4,C20:4) [cytosol] + 0.169 L-Phenylalanine [cytosol] + 0.0001 Protoheme [cytosol] + 0.143 L-Proline [cytosol] + 0.001543 Phosphatidyl serine(plasmodium,C18:0,C18:1) [cytosol] + 0.001543 Phosphatidyl serine(plasmodium,C18:0,C20:4) [cytosol] + 0.001231 Phosphatidyl serine(plasmodium,C18:1,C18:1) [cytosol] + 0.001231 Phosphatidyl serine(plasmodium,C18:1,C20:4) [cytosol] + 0.001451 Phosphatidyl serine(plasmodium,C20:4,C20:4) [cytosol] + 0.044 Putrescine [cytosol] + 0.0001 Pyridoxal 5'-phosphate [cytosol] + 0.0001 Ubiquinol-8 [mitochondria] + 0.32 L-Serine [cytosol] + 0.00463 N-(hexadecanoyl)-sphing-4-enine-1-phosphocholine [golgi apparatus] + 0.0032 N-(octadecanoyl)-sphing-4-enine-1-phosphocholine [golgi apparatus] + 0.003171 N-(tetracosanoyl)-sphing-4-enine-1-phosphocholine [golgi apparatus] + 0.027 Spermidine [cytosol] + 4e-05 1-hexadecanoyl-2,3-dioctadecanoyl-sn-glycerol [cytosol] + 1.4e-05 1,2-dioctadecanoyl-3-(9Z-octadecenoyl)-sn-glycerol [cytosol] + 1.4e-05 Triacylglycerol(18:0/18:1(9Z)/16:0) or 1-palmitoyl-2-stearoyl-3-oleoyl-glycerol [cytosol] + 3.2e-05 1-(9Z-octadecenoyl)-2,3-di-(9Z,12Z-octadecadienoyl)-sn-glycerol [cytosol] + 0.0001 Thiamine diphosphate [cytosol] + 0.171 L-Threonine [cytosol] + 0.025 L-Tryptophan [cytosol] + 0.159 L-Tyrosine [cytosol] + 0.072 UTP [cytosol] + 0.208 L-Valine [cytosol] => 32.369 ADP [cytosol] + 32.369 H+ [cytosol] + 32.369 Phosphate [cytosol]